Alpha6Beta4Integrin

Organism: Homo sapiens
Source: NetPath / Institute of Bioinformatics

Steps (the source gives no order):

(1) Binding
Participants: PIK3R1, IRS2
Compartment: cytoplasm
PMID: 11438664

(2) Binding
Participants: LAMB3:LAMC2:LAMA3, ITGB4
Compartment: extracellular region
Where:
  LAMB3:LAMC2:LAMA3 = complex of LAMB3, LAMC2, LAMA3
PMID: 12867433

(3) Binding
Participants: CLCA2 (04923), ITGB4
Compartment: plasma membrane
PMID: 12110680, 14512419, 15987802

(4) Transport
RHOA [cytoplasm] → RHOA [plasma membrane]
PMID: 10648558

(5) Binding
Participants: ERBB2, ITGA6:ITGB4
Compartment: plasma membrane
Where:
  ITGA6:ITGB4 = complex of ITGA6, ITGB4
PMID: 9344587, 11331299

(6) Binding
Participants: ITGB4, YES1
Compartment: cytoplasm
PMID: 11684709

(7) Binding
Participants: YWHAZ, MST1R
Compartment: cytoplasm
PMID: 12919677

(8) Binding
Participants: DST, ITGB4
Compartment: plasma membrane
PMID: 14517317, 19403692, 12482924

(9) Binding
Participants: ITGB4:ITGA6, LAMB3:LAMC2:LAMA3
Compartment: extracellular region
Where:
  ITGB4:ITGA6 = complex of ITGB4, ITGA6
PMID: 8143784, 7721947

(10) Binding
Participants: ITGB4, PLEC1
Compartment: cytoplasm
PMID: 14517317, 10525545, 9531560, 9247637

(11) Binding
Participants: MST1R, YWHAQ
Compartment: cytoplasm
PMID: 12919677

(12) Binding
Participants: TP73, ABL1
Compartment: Nucleus
PMID: 10391251, 12070014

(13) Binding
Participants: ITGB4, FYN
Compartment: cytoplasm
PMID: 11684709

(14) Binding
Participants: LAMC1:LAMB1:LAMA1, ITGB4:ITGA6
Compartment: extracellular region
Where:
  LAMC1:LAMB1:LAMA1 = complex of LAMC1, LAMB1, LAMA1
PMID: 7721947

(15) Binding
Participants: ITGB4:ITGA6, NTN1
Compartment: cytoplasm
PMID: 14602071

(16) Binding
Participants: MST1R, YWHAE
Compartment: cytoplasm
PMID: 12919677

(17) Binding
Participants: ITGB4, VIM
Compartment: cytoplasm
PMID: 12441134

(18) Binding
Participants: ERBB2, ITGB4
Compartment: plasma membrane
PMID: 10744756

(19) Binding
Participants: YWHAB, ITGB4
Compartment: cytoplasm
PMID: 12919677

(20) Binding
Participants: MST1R, SFN
Compartment: cytoplasm
PMID: 12919677

(21) Binding
Participants: ITGA6, COL17A1
Compartment: plasma membrane
PMID: 9856810, 7790367

(22) Binding
Participants: PAK1, RAC1
Compartment: cytoplasm
PMID: 14579272

(23) Binding
Participants: ITGB4, PTK2
Compartment: cytoplasm
PMID: 18814027, 12110680, 15987802

(24) Binding
Participants: ITGB4, MET
Compartment: plasma membrane
PMID: 14602071, 11733063

(25) Binding
Participants: DST, COL17A1
Compartment: cytoplasm
PMID: 10637308, 12482924

(26) Binding
Participants: ITGB4:ITGA6, LAMC1:LAMA2:LAMB1
Compartment: extracellular region
Where:
  LAMC1:LAMA2:LAMB1 = complex of LAMC1, LAMA2, LAMB1
PMID: 7721947

(27) Binding
Participants: PTPN11, ITGB4
Compartment: plasma membrane
PMID: 17158954, 18974120

(28) Binding
Participants: RTKN, RHOA
Compartment: cytoplasm
PMID: 10648558

(29) Binding
Participants: EGFR, AR
Compartment: plasma membrane
PMID: 12534934

(30) Binding
Participants: MST1R, YWHAH
Compartment: cytoplasm
PMID: 12919677

(31) Binding
Participants: ITGB4, SHC1
Compartment: cytoplasm
PMID: 11044453, 11733063, 9171350

(32) Binding
Participants: DSP, COL17A1
Compartment: cytoplasm
PMID: 12482924

(33) Binding
Participants: ITGA6, RPSA
Compartment: plasma membrane
PMID: 20078909, 8999943, 11054877, 18219670

(34) Binding
Participants: GRB2, PTK2
Compartment: cytoplasm
PMID: 12110680

(35) Binding
Participants: SRC, PTK2
Compartment: cytoplasm
PMID: 18814027

(36) Binding
Participants: ITGA6:ITGB4, EGFR
Compartment: plasma membrane
PMID: 11684709

(37) Binding
Participants: ITGB4, PIK3CA:PIK3R1:PIK3CB:PIK3R2:PIK3CD:PIK3CG
Compartment: cytoplasm
Where:
  PIK3CA:PIK3R1:PIK3CB:PIK3R2:PIK3CD:PIK3CG = complex of PIK3CA, PIK3R1, PIK3CB, PIK3R2, PIK3CD, PIK3CG, PIK3R3
PMID: 11733063

(38) Transport
SMAD2 [cytoplasm] → SMAD2 [Nucleus]
PMID: 12902406

(39) Binding
Participants: CLCA1, ITGB4
Compartment: plasma membrane
PMID: 12110680, 14512419, 15987802

(40) Binding
Participants: ERBB2IP (ERBIN), DST
Compartment: cytoplasm
PMID: 11375975

(41) Transport
SMAD3 [cytoplasm] → SMAD3 [Nucleus]
PMID: 12902406

(42) Binding
Participants: ITGB4:ITGA6, LAMA5:LAMC1:LAMB2
Compartment: extracellular region
Where:
  LAMA5:LAMC1:LAMB2 = complex of LAMA5, LAMC1, LAMB2
PMID: 10671376

(43) Binding
Participants: ITGB4, COL17A1
Compartment: cytoplasm
PMID: 9660880, 9500991, 9087447, 12482924

(44) Binding
Participants: PIK3R1, ERBB2
Compartment: cytoplasm
PMID: 15579904, 11331299

(45) Binding
Participants: ITGB4, YWHAQ
Compartment: cytoplasm
PMID: 12919677

(46) Binding
Participants: ITGB4, ERBB2IP (ERBIN)
Compartment: cytoplasm
PMID: 11375975

(47) Binding
Participants: ITGB4, EIF6
Compartment: cytoplasm
PMID: 9374518

(48) Binding
Participants: GRB2, SHC1
Compartment: cytoplasm
PMID: 9171350

(49) Binding
Participants: PLEC1, MYLK3
Compartment: plasma membrane
PMID: 19419971

(50) Binding
Participants: ITGA6, ITGB4
Compartment: plasma membrane
PMID: 12867433, 9660880, 18814027, 11438664

(51) Binding
Participants: ITGB4:ITGA6, LAMA5:LAMB1:LAMC1
Compartment: extracellular region
Where:
  LAMA5:LAMB1:LAMC1 = complex of LAMA5, LAMB1, LAMC1
PMID: 11733063

(52) Binding
Participants: EIF4EBP1, EIF4E
Compartment: cytoplasm
PMID: 12105188

(53) Binding
Participants: YWHAB, MST1R
Compartment: cytoplasm
PMID: 12919677

(54) Binding
Participants: COL17A1, PLEC1
Compartment: cytoplasm
PMID: 12482924

(55) Binding
Participants: IRS1, PIK3R1
Compartment: cytoplasm
PMID: 11438664

(56) Transport
EIF6 [cytoplasm] → EIF6 [Nucleus]
PMID: 9374518

(57) Binding
Participants: LAMC1:LAMA2:LAMB2, ITGB4:ITGA6
Compartment: extracellular region
Where:
  LAMC1:LAMA2:LAMB2 = complex of LAMC1, LAMA2, LAMB2
PMID: 7721947

(58) Binding
Participants: ITGA6, CD151
Compartment: plasma membrane
PMID: 10811835

(59) Phosphorylation
ITGB4 → ITGB4 {O4'-phospho-tyrosine at 1564}
Compartment: plasma membrane
Catalyst: EPHB2
PMID: 18974120

(60) Phosphorylation
PTK2 → PTK2 {phosphorylated}
Compartment: cytoplasm

(61) Protein cleavage
AKT1 → AKT1
Compartment: cytoplasm
Catalyst: CASP3
PMID: 10579725

(62) Phosphorylation
ITGB4 → ITGB4 {phosphorylated}
Compartment: plasma membrane
Catalyst: MET
PMID: 11733063

(63) Phosphorylation
ITGB4 → ITGB4 {phosphorylated}
Compartment: cytoplasm
Catalyst: PRKCD
PMID: 12919677, 11389095

(64) Phosphorylation
PTK2 → PTK2 {O4'-phospho-tyrosine at 925}
Compartment: cytoplasm
Catalyst: SRC
PMID: 12110680

(65) Phosphorylation
BAD → BAD {phosphorylated}
Compartment: cytoplasm
Catalyst: AKT1
PMID: 10527852

(66) Phosphorylation
AKT1 → AKT1 {phosphorylated}
Compartment: cytoplasm
Catalyst: PIK3R1
PMID: 10527852

(67) Phosphorylation
ERBB2 → ERBB2 {phosphorylated}
Compartment: plasma membrane
Catalyst: ERBB2
PMID: 11331299

(68) Phosphorylation
ITGB4 → ITGB4 {O-phospho-serine at 1364, O-phospho-serine at 1360}
Compartment: cytoplasm
Catalyst: PRKCA
PMID: 15121854, 12919677, 10477766

(69) Phosphorylation
EIF4EBP1 → EIF4EBP1 {O-phospho-serine at 65}
Compartment: cytoplasm
Catalyst: MTOR
PMID: 12105188

(70) Phosphorylation
ITGA6 → ITGA6 {phosphorylated}
Compartment: cytoplasm
Catalyst: PRKCD
PMID: 12919677, 11389095

(71) Phosphorylation
AKT1 → AKT1 {phosphorylated}
Compartment: cytoplasm

(72) Phosphorylation
MST1R → MST1R {O-phospho-serine at 1394}
Compartment: cytoplasm
Catalyst: AKT1
PMID: 12919677

Participating genes (67): ABL1, AKT1, AR, BAD, CASP3, CD151, CLCA1, COL17A1, DSP, DST, EGFR, EIF4E, EIF4EBP1, EIF6, EPHB2, ERBB2, ERBIN, FYN, GRB2, IRS1, IRS2, ITGA6, ITGB4, LAMA1, LAMA2, LAMA3, LAMA5, LAMB1, LAMB2, LAMB3, LAMC1, LAMC2, MET, MST1R, MTOR, MYLK3, NTN1, PAK1, PIK3CA, PIK3CB, PIK3CD, PIK3CG, PIK3R1, PIK3R2, PIK3R3, PLEC, PRKCA, PRKCD, PTK2, PTPN11, RAC1, RHOA, RPSA, RTKN, SFN, SHC1, SMAD2, SMAD3, SRC, TP73, VIM, YES1, YWHAB, YWHAE, YWHAH, YWHAQ, YWHAZ
Mus musculus genes: 04923